Cyanate Degradation (SMP0002111, PW002099)

Organism: Escherichia coli
Category: Metabolite Pathway / Metabolic

Summary:
The cyanate degradation pathway begins with the transportation of cyanate into the cytosol through a cynX transporter. Once inside the cytosol cyanate reacts with hydrogen carbonate and a hydrogen ion through a cyanase resulting in the release of carbon dioxide and carbamate. Carbamate reacts spontaneously with hydrogen resulting in the release of ammonium and carbon dioxide. Carbon dioxide reacts with water through carbonic anhydrase resulting in the release of hydrogen ion and hydrogen carbonate.

Reactions and transport:
1. Transport: Cyanate [Periplasmic Space] => Cyanate [Cytosol]; transporter: Cyanate transport protein cynX (cynX)
2. Water + Carbon dioxide => Hydrogen carbonate + Hydrogen Ion; catalysed by carbonic anhydrase (can, cynT)
3. Cyanate + Hydrogen carbonate + Hydrogen Ion => Carbon dioxide + Carbamic acid; catalysed by Cyanate hydratase (cynS)
4. 2 Hydrogen Ion + Carbamic acid => Ammonium + Carbon dioxide

Proteins:
Carbonic anhydrase 1 (cynT, P0ABE9); Cyanate transport protein cynX (cynX, P17583); Cyanate hydratase (cynS, P00816); Carbonic anhydrase 2 (can, P61517)

Metabolites:
Ammonium; Carbamic acid; Carbon dioxide; Cyanate; Hydrogen Ion; Hydrogen carbonate; Water

References:
PMID 8444806, PMID 7768821, PMID 3034861, PMID 8202364, PMID 9278503, PMID 16738553, PMID 3049588, PMID 2822670, PMID 6336748